3-O-Methylgallate (cpd03335) in ModelSEED biochemistry

formula C8H7O5, charge -1, mass 183.0; SMILES COc1cc(C(=O)[O-])cc(O)c1O; InChIKey KWCCUYSXAYTNKA-UHFFFAOYSA-M

Synonyms: 3,4-dihydroxy-5-methoxybenzoate; 3-O-Methylgallic acid; 4,5-Dihydroxy-m-anisate

KEGG C05616; MetaCyc CPD-721; ChEBI 19950

Formed in:
- Methanol + Gallate => H2O + 3-O-Methylgallate (rxn02534)
- 5-Methyltetrahydrofolate + Gallate => Tetrahydrofolate + 3-O-Methylgallate (rxn16131, EC 2.1.1.-)
- Syringic acid + THF-GLU-N <=> 3-O-Methylgallate (rxn46565)
- H+ + Syringic acid + a [Co(I) methoxylated-aromatic-compound-specific corrinoid protein] <=> 3-O-Methylgallate + a [methyl-Co(III) methoxylated-aromatic-compound-specific corrinoid protein] (rxn57725)
Consumed in:
- O2 + 3-O-Methylgallate => H+ + Methanol + 2-Pyrone-4,6-dicarboxylate (rxn02983, EC 1.13.11.8)
- 5-Methyltetrahydrofolate + 3-O-Methylgallate => Tetrahydrofolate + Syringic acid (rxn16130, EC 2.1.1.-)
- O2 + 3-O-Methylgallate => H+ + 4-Carboxy-2-hydroxy-6-methoxy-6-oxohexa-2,4-dienoate (rxn16132, EC 1.13.11.-)
- 3-O-Methylgallate + THF-GLU-N <=> Gallate (rxn40901, EC 2.1.1.341)